conradie2 (SBML model, repository ICB-DCM/solverstudy)

Organism: Homo sapiens

Compartments: cell (size 1) GO:0005622

Species
- P27:cyclin A:Cdk2: symbol CA; initial 0.0356927; UniProt P46527 CDKN1B; UniProt P24941 CDK2; InterPro IPR015453
- P27:cyclin D:Cdk2: symbol CD; initial 0.010976; UniProt P46527 CDKN1B; UniProt P24941 CDK2; InterPro IPR015451
- Cdc20: symbol CDc20; initial 0.00220177; UniProt P26309 CDC20
- inactive Cdc20: symbol CDc20T; initial 2.36733; UniProt P26309 CDC20
- Cdh1: symbol CDh1; initial 0.000653278; UniProt P12830 CDH1
- P27:cyclin E:Cdk2: symbol CE; initial 0.000542587; UniProt P46527 CDKN1B; UniProt P24864 CCNE1; UniProt P24941 CDK2
- cyclin A:Cdk2: symbol CYCA; initial 1.4094; UniProt P24941 CDK2; InterPro IPR015453
- cyclin B:Cdk2: symbol CYCB; initial 2.72898; UniProt P24941 CDK2; InterPro IPR015454
- cyclin D:Cdk2: symbol CYCD; initial 0.43929; UniProt P24941 CDK2; InterPro IPR015451
- cyclin E:Cdk2: symbol CYCE; initial 0.0229112; UniProt P24864 CCNE1; UniProt P24941 CDK2
- delayed-response genes: symbol DRG; initial 0.900533
- early-response genes: symbol ERG; initial 0.0121809
- general machinery for protein synthesis: symbol GM; initial 1.35565
- phosphorylated intermediary enzyme: symbol IEP; initial 0.154655; GO:0005680
- mass: symbol MASS; initial 1.68776; GO:0016049
- P27: initial 0.00922806; UniProt P46527 CDKN1B
- PPX: initial 1; UniProt P38698 PPX1
- hypophosphorylated Rb: symbol var1; initial 9.97574; UniProt P06400 RB1
- E2F: symbol var2; initial 0.989986; UniProt Q01094 E2F1
- phosphorylated E2F: symbol var3; initial 3.98594; UniProt Q01094 E2F1
- retinoblastoma protein (Rb): symbol var4; initial 0.000190871; UniProt P06400 RB1
- E2F:Rb: symbol var5; initial 0.00478911; UniProt Q01094 E2F1; UniProt P06400 RB1
- phosphorylated E2F:Rb: symbol var6; initial 0.0192822; UniProt Q01094 E2F1; UniProt P06400 RB1

Reactions
1. v1: early-response genes => (nothing)
   rate = k16 * ERG
   with k16 = 0.25 per hour
2. v10: P27:cyclin A:Cdk2 <=> P27
   modifier: Cdc20 (raises the rate)
   rate = K30 * CA * CDc20
3. v11: P27:cyclin E:Cdk2 <=> cyclin E:Cdk2 + P27
   rate = K25R * CE
4. v12: P27:cyclin A:Cdk2 <=> cyclin A:Cdk2 + P27
   rate = K25R * CA
5. v13: P27:cyclin E:Cdk2 <=> P27
   modifiers: cyclin B:Cdk2 (raises the rate), cyclin A:Cdk2 (raises the rate), cyclin E:Cdk2 (lowers the rate)
   rate = V8 * CE
6. v14: cyclin E:Cdk2 => (nothing)
   modifiers: cyclin B:Cdk2 (raises the rate), cyclin A:Cdk2 (raises the rate), P27:cyclin E:Cdk2 (lowers the rate)
   rate = V8 * CYCE
7. v15: P27 => (nothing)
   modifiers: cyclin A:Cdk2 (raises the rate), cyclin B:Cdk2 (raises the rate), cyclin E:Cdk2 (raises the rate)
   rate = V6 * P27
8. v16: P27:cyclin E:Cdk2 <=> cyclin E:Cdk2
   modifiers: cyclin A:Cdk2 (raises the rate), cyclin B:Cdk2 (raises the rate)
   rate = V6 * CE
9. v17: P27:cyclin D:Cdk2 <=> cyclin D:Cdk2
   modifiers: cyclin A:Cdk2 (raises the rate), cyclin B:Cdk2 (raises the rate), cyclin E:Cdk2 (raises the rate)
   rate = V6 * CD
10. v18: P27:cyclin A:Cdk2 <=> cyclin A:Cdk2
   modifiers: cyclin B:Cdk2 (raises the rate), cyclin E:Cdk2 (raises the rate)
   rate = V6 * CA
11. v19: cyclin B:Cdk2 => (nothing)
   modifiers: Cdc20 (raises the rate), Cdh1 (raises the rate)
   rate = V2 * CYCB
12. v2: delayed-response genes => (nothing)
   rate = k18 * DRG
   with k18 = 10 per hour
13. v20: (nothing) => Cdh1
   modifier: Cdc20 (raises the rate)
   rate = (K3a + K3 * CDc20) * (1 - CDh1) / (1 + J3 - CDh1)
   with J3 = 0.01, K3 = 140 per hour, K3a = 7.5 per hour
14. v21: Cdh1 => (nothing)
   modifiers: cyclin A:Cdk2 (raises the rate), cyclin B:Cdk2 (raises the rate), cyclin E:Cdk2
   rate = V4 * CDh1 / (J4 + CDh1)
   with J4 = 0.01
15. v22: PPX => (nothing)
   rate = K34 * PPX
   with K34 = 0.05 per hour
16. v23: (nothing) => phosphorylated intermediary enzyme
   modifier: cyclin B:Cdk2 (raises the rate)
   rate = K31 * CYCB * (1 - IEP) / (1 + J31 - IEP)
   with J31 = 0.01, K31 = 0.7 per hour
17. v24: phosphorylated intermediary enzyme => (nothing)
   modifier: PPX (raises the rate)
   rate = K32 * IEP * PPX / (J32 + IEP)
   with J32 = 0.01, K32 = 1.8 per hour
18. v25: inactive Cdc20 => (nothing)
   rate = K12 * CDc20T
19. v26: (nothing) => Cdc20
   modifiers: inactive Cdc20 (raises the rate), phosphorylated intermediary enzyme (raises the rate)
   rate = K13 * (-CDc20 + CDc20T) * IEP / (J13 - CDc20 + CDc20T)
   with J13 = 0.005, K13 = 5 per hour
20. v27: Cdc20 => (nothing)
   rate = K14 * CDc20 / (J14 + CDc20)
   with J14 = 0.005, K14 = 2.5 per hour
21. v28: Cdc20 => (nothing)
   rate = K12 * CDc20
22. v29: E2F:Rb <=> hypophosphorylated Rb + E2F
   modifiers: cyclin A:Cdk2 (raises the rate), cyclin B:Cdk2 (raises the rate), P27:cyclin D:Cdk2 (raises the rate), cyclin D:Cdk2 (raises the rate), cyclin E:Cdk2 (raises the rate)
   rate = K20 * (LA * CYCA + LB * CYCB + LD * (CD + CYCD) + LE * CYCE) * var5
23. v3: P27:cyclin D:Cdk2 <=> P27
   rate = K10 * CD
24. v30: phosphorylated E2F:Rb <=> hypophosphorylated Rb + phosphorylated E2F
   modifiers: cyclin A:Cdk2 (raises the rate), cyclin B:Cdk2 (raises the rate), P27:cyclin D:Cdk2 (raises the rate), cyclin D:Cdk2 (raises the rate), cyclin E:Cdk2 (raises the rate)
   rate = K20 * (LA * CYCA + LB * CYCB + LD * (CD + CYCD) + LE * CYCE) * var6
25. v31: (nothing) => general machinery for protein synthesis
   modifier: mass (raises the rate)
   rate = K27 * MASS * r31switch
   with K27 = 0.2 per hour
26. v32: general machinery for protein synthesis => (nothing)
   rate = K28 * GM
   with K28 = 0.2 per hour
27. v33: (nothing) => mass
   modifier: general machinery for protein synthesis (raises the rate)
   rate = eps * MU * GM
   with MU = 0.061 per hour
28. v34: (nothing) => early-response genes
   modifier: delayed-response genes (lowers the rate)
   rate = eps * k15 / (1 + DRG^2 / J15^2)
   with J15 = 0.1, k15 = 0.25 per hour
29. v35: (nothing) => inactive Cdc20
   modifier: cyclin B:Cdk2 (raises the rate)
   rate = eps * (K11a + K11 * CYCB)
   with K11 = 1.5 per hour, K11a = 0 per hour
30. v36: (nothing) => cyclin A:Cdk2
   modifiers: mass (raises the rate), E2F (raises the rate)
   rate = eps * K29 * MASS * var2
   with K29 = 0.05 per hour
31. v37: (nothing) => PPX
   rate = eps * K33
   with K33 = 0.05 per hour
32. v38: (nothing) => cyclin E:Cdk2
   modifier: E2F (raises the rate)
   rate = eps * (K7a + K7 * var2)
   with K7 = 0.6 per hour, K7a = 0 per hour
33. v39: (nothing) => cyclin D:Cdk2
   modifier: delayed-response genes (raises the rate)
   rate = eps * K9 * DRG
   with K9 = 2.5 per hour
34. v4: cyclin D:Cdk2 => (nothing)
   rate = K10 * CYCD
35. v40: (nothing) => P27
   rate = eps * K5
   with K5 = 20 per hour
36. v41: (nothing) => delayed-response genes
   modifier: early-response genes (raises the rate)
   rate = eps * (k17 * DRG^2 / (J17^2 * (1 + DRG^2 / J17^2)) + k17a * ERG)
   with J17 = 0.3, k17 = 10 per hour, k17a = 0.35 per hour
37. v42: (nothing) => cyclin B:Cdk2
   rate = eps * (K1a + K1 * CYCB^2 / (J1^2 * (1 + CYCB^2 / J1^2)))
   with J1 = 0.1, K1 = 0.6 per hour, K1a = 0.1 per hour
38. v43: retinoblastoma protein (Rb) <=> hypophosphorylated Rb
   modifiers: cyclin A:Cdk2 (raises the rate), cyclin B:Cdk2 (raises the rate), P27:cyclin D:Cdk2 (raises the rate), cyclin D:Cdk2 (raises the rate), cyclin E:Cdk2 (raises the rate)
   rate = K20 * (LA * CYCA + LB * CYCB + LD * (CD + CYCD) + LE * CYCE) * var4
39. v44: hypophosphorylated Rb <=> retinoblastoma protein (Rb)
   modifiers: cyclin B:Cdk2 (lowers the rate), cyclin A:Cdk2 (lowers the rate), cyclin E:Cdk2 (lowers the rate)
   rate = (K19 * PP1A + K19a * (PP1T - PP1A)) * var1
   with K19 = 20 per hour, K19a = 0 per hour
40. v45: E2F:Rb <=> E2F + retinoblastoma protein (Rb)
   rate = K26R * var5
41. v46: E2F <=> phosphorylated E2F
   modifiers: cyclin A:Cdk2 (raises the rate), cyclin B:Cdk2 (raises the rate)
   rate = (K23a + K23 * (CYCA + CYCB)) * var2
42. v47: phosphorylated E2F <=> E2F
   rate = K22 * var3
43. v48: E2F + retinoblastoma protein (Rb) <=> E2F:Rb
   rate = K26 * var2 * var4
44. v49: phosphorylated E2F:Rb <=> phosphorylated E2F + retinoblastoma protein (Rb)
   rate = K26R * var6
45. v5: cyclin E:Cdk2 + P27 <=> P27:cyclin E:Cdk2
   rate = K25 * CYCE * P27
46. v50: phosphorylated E2F + retinoblastoma protein (Rb) <=> phosphorylated E2F:Rb
   rate = K26 * var3 * var4
47. v51: phosphorylated E2F:Rb <=> E2F:Rb
   rate = K22 * var6
48. v52: E2F:Rb <=> phosphorylated E2F:Rb
   modifiers: cyclin A:Cdk2 (raises the rate), cyclin B:Cdk2 (raises the rate)
   rate = (K23a + K23 * (CYCA + CYCB)) * var5
49. v6: cyclin A:Cdk2 + P27 <=> P27:cyclin A:Cdk2
   rate = K25 * CYCA * P27
50. v7: cyclin D:Cdk2 + P27 <=> P27:cyclin D:Cdk2
   rate = k24 * CYCD * P27
   with k24 = 1000 per hour
51. v8: P27:cyclin D:Cdk2 <=> cyclin D:Cdk2 + P27
   rate = k24r * CD
   with k24r = 10 per hour
52. v9: cyclin A:Cdk2 => (nothing)
   modifier: Cdc20 (raises the rate)
   rate = K30 * CDc20 * CYCA

Rules and equations
- P27T = CA + CD + CE + P27
- CYCAT = CA + CYCA
- CYCDT = CD + CYCD
- CYCET = CE + CYCE
- V8 = K8a + K8 * (YB * CYCB + YE * (CYCA + CYCE)) / (CYCET + J8)
- V6 = K6a + K6 * (HA * CYCA + HB * CYCB + HE * CYCE)
- V4 = K4 * (GA * CYCA + GB * CYCB + GE * CYCE)
- V2 = K2aa * CDc20 + K2a * (1 - CDh1) + K2 * CDh1
- PP1A = PP1T / (1 + K21 * (FB * CYCB + FE * (CYCA + CYCE)))

Parameters
E2FT = 5; FB = 2; FE = 25; Flag = 1; GA = 0.3; GB = 1; GE = 0; HA = 0.5; HB = 1; HE = 0.5; J8 = 0.1; K10 = 5 per hour
K12 = 1.5 per hour; K2 = 20 per hour; K20 = 10 per hour; K21 = 1; K22 = 1 per hour; K23 = 1 per hour; K23a = 0.005 per hour; K25 = 1000 per hour; K25R = 10 per hour; K26 = 10000 per hour; K26R = 200 per hour; K2a = 0.05 per hour
K2aa = 1 per hour; K30 = 20 per hour; K4 = 40 per hour; K6 = 100 per hour; K6a = 10 per hour; K8 = 2 per hour; K8a = 0.1 per hour; LA = 3; LB = 5; LD = 3.3; LE = 5; PP1T = 1
RBT = 10; YB = 0.05; YE = 1; eps = 1; r31switch = 1

Events
- checkEvent: when CDh1 < 0.2 and Flag = 2, set Flag = 1
- divisionEvent: when CDh1 > 0.2 and Flag = 1, set Flag = 2, MASS = 0.5 * MASS, GM = 0.5 * GM
- r31Ifpart2: when (var4 + var5 + var6) * (var1 + var4 + var5 + var6)^(-1) < 0.8, set r31switch = 1
- r31Ifpart1: when (var4 + var5 + var6) * (var1 + var4 + var5 + var6)^(-1) > 0.8, set r31switch = 0